Pathway: L-leucine biosynthesis
Organism: Xylella fastidiosa (strain Temecula1 / ATCC 700964)

Class: Amino-acid biosynthesis

Sub-pathway: L-leucine from 3-methyl-2-oxobutanoate
Step 1 of 4: 2-isopropylmalate synthase, gene leuA (PD_1047), UniProt Q87CL8, EC 2.3.3.13
  3-methyl-2-oxobutanoate + acetyl-CoA + H2O = (2S)-2-isopropylmalate + CoA + H(+) [RHEA:21524]
  Cofactors: Mn(2+)
  Location: Cytoplasm
  Function: Catalyzes the condensation of the acetyl group of acetyl-CoA with 3-methyl-2-oxobutanoate (2-ketoisovalerate) to form 3-carboxy-3-hydroxy-4-methylpentanoate (2-isopropylmalate).
  Evidence for the pathway: by sequence model
Step 2 of 4: 3-isopropylmalate dehydratase large subunit, gene leuC (PD_1399), UniProt Q87BP9, EC 4.2.1.33
  (2R,3S)-3-isopropylmalate = (2S)-2-isopropylmalate [RHEA:32287]
  Cofactors: [4Fe-4S] cluster
  Evidence for the pathway: by sequence model
Step 2 of 4: 3-isopropylmalate dehydratase small subunit, gene leuD (PD_1398), UniProt Q87BQ0, EC 4.2.1.33
  (2R,3S)-3-isopropylmalate = (2S)-2-isopropylmalate [RHEA:32287]
  Function: Catalyzes the isomerization between 2-isopropylmalate and 3-isopropylmalate, via the formation of 2-isopropylmaleate.
  Evidence for the pathway: by sequence model
Step 3 of 4: 3-isopropylmalate dehydrogenase, gene leuB (PD_1397), UniProt Q87BQ1, EC 1.1.1.85
  (2R,3S)-3-isopropylmalate + NAD(+) = 4-methyl-2-oxopentanoate + CO2 + NADH [RHEA:32271]
  Cofactors: Mg(2+), Mn(2+)
  Location: Cytoplasm
  Evidence for the pathway: by sequence model
